Pathway figure: Ganglioside GD3 enhances apoptosis by suppressing the NFKB–dependent survival pathway
Paper: Redox Control of Liver Function in Health and Disease. Montserrat Marí, et al. Antioxid Redox Signal. 2010 Jun 1;12(11):1295-1331. PMC2864660, F15
Automatic matches of the figure's words to Homo sapiens gene names (unchecked): IKBKG, IKBKB, SRC, CHUK

Caption: Ganglioside GD3 enhances apoptosis by suppressing the NF-κB–dependent survival pathway. Scheme showing NF-κB activation through the classic (A) and the c-Src–dependent pathways (B). GD3 is able to inhibit the translocation of the p50/p65–NF-κB subunits in both settings, resulting in suppression of NF-κB–dependent gene transcription and, thus, enhancing cell death. The classic pathway (A) involves the phosphorylation of IκB at serine residues by the IκB kinase complex (formed by NEMO, IKK1, and IKK2), followed by IκB-ubiquitination and proteasomal degradation, allowing translocation of the p50/p65–NF-κB subunits to the nuclei. In the noncanonic pathway (B), c-Src phosphorylates IκB at tyrosine residues, resulting in its release and in translocation of the p50/p65–NF-κB subunits to the nuclei.
